A compound

## Properties
Formula: C15H24
Exact mass: 204.1878
Mol weight: 204.35

## Reactions
trans,trans-Farnesyl diphosphate <=> this compound + Diphosphate (R10007, EC 4.2.3.128)

## Classification
Lipids > PR  Prenol lipids > PR01 Isoprenoids > PR0103 C15 isoprenoids (sesquiterpenes) > PR010344 Cubebane and ivaxillarane sesquiterpenoids
Phytochemical compounds > Terpenoids > Sesquiterpenoids (C15) > Others

The compound described above: beta-Cubebene
KEGG compound C09648

## Cross-references
CAS: 13744-15-5
PubChem: 11838
LIPIDMAPS: LMPR0103440002
KNApSAcK: C00003121
NIKKAJI: J14.932B
